hsa-miR-6778-3p
Homo sapiens, miRTarBase

Content: experimentally tested microRNA to target interactions; genes are those of the organism named

Weak evidence from HITS-CLIP, PMID 19536157 (47):
- ABHD12 (abhydrolase domain containing 12, lysophospholipase)
- ACOT2 (acyl-CoA thioesterase 2)
- ACOX1 (acyl-CoA oxidase 1)
- AJAP1 (adherens junctions associated protein 1)
- ANKRD18A (ankyrin repeat domain 18A)
- ASB7 (ankyrin repeat and SOCS box containing 7)
- BRMS1 (BRMS1 transcriptional repressor and anoikis regulator)
- BTBD19 (BTB domain containing 19)
- CDIPT (CDP-diacylglycerol--inositol 3-phosphatidyltransferase)
- DNAJC28 (DnaJ heat shock protein family (Hsp40) member C28)
- EGLN2 (egl-9 family hypoxia inducible factor 2)
- EXO5 (exonuclease 5)
- FAHD1 (FAH domain containing oxaloacetate decarboxylase 1)
- FAM216A (family with sequence similarity 216 member A)
- FSTL3 (follistatin like 3)
- GYG2 (glycogenin 2)
- HAUS2 (HAUS augmin like complex subunit 2)
- HLCS (holocarboxylase synthetase)
- IDH2 (isocitrate dehydrogenase (NADP(+)) 2)
- INKA2 (inka box actin regulator 2)
- KAZALD1 (Kazal type serine peptidase inhibitor domain 1)
- MAPK8IP3 (mitogen-activated protein kinase 8 interacting protein 3)
- METTL15 (methyltransferase 15, mitochondrial 12S rRNA N4-cytidine)
- MOB3A (MOB kinase activator 3A)
- NLRP10 (NLR family pyrin domain containing 10)
- NLRP12 (NLR family pyrin domain containing 12)
- NUDT18 (nudix hydrolase 18)
- PAOX (polyamine oxidase)
- PDLIM5 (PDZ and LIM domain 5)
- PIGG (phosphatidylinositol glycan anchor biosynthesis class G (EMM blood group))
- PPP1R12C (protein phosphatase 1 regulatory subunit 12C)
- PTGR2 (prostaglandin reductase 2)
- RAB3C (RAB3C, member RAS oncogene family)
- RHOH (ras homolog family member H)
- RPTN (repetin)
- RRM2 (ribonucleotide reductase regulatory subunit M2)
- RXFP4 (relaxin family peptide/INSL5 receptor 4)
- SNRPD1 (small nuclear ribonucleoprotein D1 polypeptide)
- TBL3 (transducin beta like 3)
- TRAF1 (TNF receptor associated factor 1)
- VASP (vasodilator stimulated phosphoprotein)
- WDR76 (WD repeat domain 76)
- XPNPEP3 (X-prolyl aminopeptidase 3)
- ZBED1 (zinc finger BED-type containing 1)
- ZBTB16 (zinc finger and BTB domain containing 16)
- ZNF236 (zinc finger protein 236)
- ZNF454 (zinc finger protein 454)

Weak evidence from HITS-CLIP, PMID 21572407 (7):
C1RL, CCS, DNAJC18, ESYT2, FPGS, GMPS, TUBD1

Weak evidence from HITS-CLIP, PMID 22927820 (5):
ENTPD4, F2R, SLC35F6, STAC2, ZSCAN2

Weak evidence from HITS-CLIP, PMID 23313552 (109):
ABCG8, ABHD18, ACOT9, AGMAT, ANKS4B, APEX2, ASB16, ATP1B3, C14orf119, C20orf144, CCDC198, CEP104, CFAP68, CLPX, COX19, CPT1A, CXorf38, DCTN5, DNAJB4, DRAXIN, EIF2B2, EPB41L1, ESR2, F2RL1, FAM151B,
FAM153B, FEM1A, FITM2, FOXRED2, GATAD1, GDF5-AS1, GEMIN8, GNB5, GPN2, GPR137B, GPRIN3, GTF2H3, HAS2, HOOK3, HS3ST1, IRAK4, ISCA2, ISG20L2, KCNK6, KIAA0930, LDHD, LGSN, LINC00598, LRIF1, LRRC58,
LRRD1, LY6G5B, MBD1, MICA, MOG, MRPL37, MYO1F, NKD1, NOL9, NSUN4, NUDT3, OCIAD1, PARD3, PCP4L1, PDHB, PGM2L1, PLAA, PRIM1, PSMB9, PTGIS, PTPN4, RABGAP1L, RBM41, RFK, RNF34,
RPL14, SANBR, SCN2B, SGTB, SH3BP5, SLC35E1, SNAP29, SNIP1, SPEM1, SPRING1, STX4, SYNPO2L, TIMM10, TLR7, TNIP3, TRIOBP, UBE2B, UBE2V2, UBOX5, WWC1, XTBD1, ZBTB25, ZC3H4, ZMAT3, ZNF347,
ZNF426, ZNF573, ZNF578, ZNF665, ZNF682, ZNF7, ZNF707, ZNF865, ZYG11A

Weak evidence from HITS-CLIP, PMID 23706177 (1):
- TMEM120B (transmembrane protein 120B)

Weak evidence from HITS-CLIP, PMID 23824327 (363):
NKX2-1, PPP2R3A, MLN, RBM43, CORO2A, FBLIM1, PPIE, MMAB, ENSA, GK5, GDPD1, ASB8, DNAAF10, WNT2B, DHODH, FBXL2, CHCHD5, SLC30A5, ORC6, OCIAD2, MFAP5, PDE6A, TTPAL, MESD, SECTM1,
AGMO, TWSG1, MTSS2, ZNF417, TTC31, RND2, RAB40B, ZNF8, MSANTD4, CYTIP, CSNK1E, SLC43A2, HPSE, CDX2, GRM6, SLC25A37, MIPOL1, UTP20, RTL10, KLHL9, PEX5L, RBL1, ABL2, TTC4, DHTKD1,
KLF8, NPHP1, RDH13, GPR37L1, DNAJC16, USP49, TCN2, UBN2, ARK2C, DIP2A, PDLIM3, NAGK, CDT1, CD99, TUBGCP5, TASL, SPTY2D1, GRK3, IFT38, DFFA, DCUN1D2, ZCCHC8, ALDH7A1, PAIP2B, PHLDA3,
ATG14, NDUFV3, ZNF320, YPEL1, CDNF, ALDH6A1, E2F2, ADM2, LRP10, P2RX7, SNX2, LCTL, MANEAL, ATCAY, PRKX, VEZT, GALNT10, CPE, POFUT4, TXNL1, HIF1AN, CBX5, SLC25A51, AKIRIN1, NPHS1,
ACSL6, WDR12, MFSD2A, LINC02902, LACTB, TAOK1, XPOT, RNF41, RABAC1, DIO2, AKAP13, LEAP2, SIGLEC9, NFATC2IP, HSPA4L, GTF2H2C, SLC1A5, MPLKIP, SERPINH1, LAIR1, CCBE1, GINS2, CERS4, CDK9, STRIP2,
GOLGA2, ZNF561, SORD, FAM229B, RAB27A, TTLL12, PEX26, CYB5A, KCNK3, ARHGAP29, LNPK, GARIN1A, MFAP2, SHROOM4, TMEM170A, ZNF841, DUXA, GTF2H2, PLEKHA2, DNASE2, WDR53, ARL10, MGST3, ZNF91, ELOC,
MPZ, FPR2, STOML1, NQO2, TMEM168, TRIM72, FAIM2, CAMK1D, SHB, CCR4, FAM185A, ZNF70, SLFN13, OXA1L, PHAX, WFDC6, SCO1, INO80, EMC7, ABCB5, CCDC30, ZFP82, ZNF439, CPM, SUGT1,
GJD3, SMIM15, BRMS1L, AK2, RIPOR2, DCAF10, ANGPTL7, MFSD11, ZSCAN16, GATA6, CEACAM5, HILPDA, AP3M1, DTWD2, COA8, WWC2, SLC22A9, NOA1, H2BC11, SLC4A4, PDCD4, APOH, ICA1L, CALCOCO2, PDE12,
SAR1A, PLPP3, ZKSCAN1, COMMD9, SMCR8, KCMF1, MYOZ3, ZNF860, PIGM, STRN3, SHE, KPNA6, SLC33A1, DEGS1, CAV2, TMOD3, VSTM4, ZMYM1, PCDHA6, ZNF419, PIK3C2A, GXYLT2, SVOP, DPP9, GSTM3,
AAK1, ZNF551, CEP43, AIPL1, SCAMP1, FGFR1, LRG1, RASSF6, QPCTL, MRM3, MTRNR2L5, SLC7A14, SLC7A11, RPL24, ZFP30, NIPAL1, MTO1, TRMT10B, ZNF699, CEP76, SIT1, RPL37, PTAFR, MTCL3, AS3MT,
GBP4, UBXN7, RPS6, ZNF283, FBXO47, VAT1, ZNF517, GPR155, ZNF655, ADAT1, PURB, ZNF626, CAPZA2, CEP135, RNF222, RBM48, EMC3, RTTN, TMEM151B, ANO7, PNPLA3, TRPV2, CFAP298, HINFP, LIPG,
PSMB5, NMNAT1, TNFRSF13C, SYT7, MAP3K9, ADO, SPIC, NWD1, RUNDC1, MYLK3, ACBD7, PCYOX1, BHMT2, SF3B1, WDR5B, HIP1, JDP2, SLC35E4, ORAI2, TMEM78, NARS1, PRPF38A, FIG4, SLC35A3, BSND,
FFAR4, TIMM50, SLC35B3, IRGQ, SLC25A33, PGBD4, RHBDL2, DDX19B, KRABD2, COL9A2, RUSF1, SPIB, KIAA0408, RNF157, XRCC2, TGOLN2, RNF19B, ITPRIPL2, HRK, TIAL1, GRK4, MCL1, TMEM106B, MIGA1, TMX4,
SEC14L4, CD96, RSPH3, MTA3, RBM3, IGLON5, HM13, SRCAP, KCNH6, SPIRE2, TMIGD2, ZNF333, SIRAL2, FBXO48, LRIG2, PLEKHM3, PRPF4, GNB4, PLEKHO1, ORMDL3, PELI3, OPA3, RACGAP1, THAP1, DCP1A,
SIK2, GNPNAT1, LINC02908, LRRC27, ATAD3C, RRP36, CWC25, GATC, ZNF225, SENP8, QTMAN, RSL1D1, MEX3A

Weak evidence from HITS-CLIP, PMID 24906430 (5):
- CRISPLD2 (cysteine rich secretory protein LCCL domain containing 2)
- LIMS1 (LIM zinc finger domain containing 1)
- MCTS1 (MCTS1 re-initiation and release factor)
- SLC60A2 (solute carrier family 60 member 2)
- SYK (spleen associated tyrosine kinase)

Weak evidence from HITS-CLIP, PMID 27418678 (15):
- CACNA1A (calcium voltage-gated channel subunit alpha1 A)
- SP2 (Sp2 transcription factor)
- FDFT1 (farnesyl-diphosphate farnesyltransferase 1)
- MIEF1 (mitochondrial elongation factor 1)
- FAM241A (family with sequence similarity 241 member A)
- MTG2 (mitochondrial ribosome associated GTPase 2)
- ZNF257 (zinc finger protein 257)
- MPPE1 (metallophosphoesterase 1)
- OSBPL10 (oxysterol binding protein like 10)
- MRPS10 (mitochondrial ribosomal protein S10)
- FXN (frataxin)
- YY1 (YY1 transcription factor)
- GEMIN6 (gem nuclear organelle associated protein 6)
- DCPH1 (damage control phosphatase 1)
- OLAH (oleoyl-ACP hydrolase)

Weak evidence from HITS-CLIP, PMID 28735896 (1):
KREMEN1

Weak evidence from PAR-CLIP, PMID 20371350 (3):
ZNF786 POU2F1 TRPM3

Weak evidence from PAR-CLIP, PMID 21572407 (7):
- CAVIN1 (caveolae associated protein 1)
- HMGB1 (high mobility group box 1)
- MED16 (mediator complex subunit 16)
- POLR3A (RNA polymerase III subunit A)
- RGS17 (regulator of G protein signaling 17)
- SLC35F5 (solute carrier family 35 member F5)
- ZNF514 (zinc finger protein 514)

Weak evidence from PAR-CLIP, PMID 22012620 (12):
- TXK (TXK tyrosine kinase)
- DSN1 (DSN1 component of MIS12 kinetochore complex)
- PIGV (phosphatidylinositol glycan anchor biosynthesis class V)
- ABHD15 (abhydrolase domain containing 15)
- EFNA5 (ephrin A5)
- CMSS1 (cms1 ribosomal small subunit homolog)
- TIPE1 (TNF alpha induced protein 8 like 1)
- NME6 (NME/NM23 nucleoside diphosphate kinase 6)
- TAB1 (TGF-beta activated kinase 1 (MAP3K7) binding protein 1)
- FHDC1 (FH2 domain containing 1)
- SURF6 (surfeit 6)
- PRMT7 (protein arginine methyltransferase 7)

Weak evidence from PAR-CLIP, PMID 22100165 (1):
WDR77

Weak evidence from PAR-CLIP, PMID 23446348 (23):
FXYD5, A1CF, RESF1, AGO3, THOC5, SEPTIN14, GALNT6, SSTR2, PALM2AKAP2, F2, CYCS, F2RL3, EFCAB11, KCTD21, QSOX1, BCAS4, SOCS5, HYCC2, CACYBP, BMP8B, C15orf40, AHI1, MAPK13

Weak evidence from PAR-CLIP, PMID 23592263 (12):
TESK2, AEN, NT5C1B-RDH14, SHISAL1, S1PR3, THY1, SLC26A2, UQCR11, PTCD3, CYTH3, NT5C1B, TM4SF5

Weak evidence from PAR-CLIP, PMID 23708386 (1):
AGTPBP1

Weak evidence from PAR-CLIP, PMID 26701625 (11):
RGP1 TXNRD3 AURKA TBC1D24 ZSWIM4 LIF KCTD20 RAB3IP SLC7A5 ZFP36 LMNB2

Weak evidence from PAR-CLIP, PMID 27292025 (56):
AGO4, ANKRD62, CDC14B, CELF1, CENPI, CKS1B, CLNK, CLPB, CNNM1, ECHDC3, EID2B, ERCC6L2, ETFDH, FCAR, GLRX3, GMEB1, GPBP1, GTPBP10, IFT22, ITGA2, KDSR, KIF3A, KNSTRN, LUC7L3, MARVELD3,
MINDY1, MSRB2, NCOA7, NOP53, NUP42, PPM1K, PROSER2, PTCHD3, RABL3, SAMHD1, SDHAF1, SEC22A, SGO1, SLC28A2, TCEANC2, THAP6, TIGD2, TIRAP, TLR10, TMEM154, TOR1AIP1, TPMT, TTC9C, UGGT2, WIPF2,
XKR4, ZBTB3, ZFP14, ZNF556, ZNF623, ZNF844
